MNXR131070: reaction in the MetaNetX namespace

Reaction: Deoxythymidine 3',5'-diphosphate (MNXM167624) + H2O (WATER) = dTMP (MNXM257) + phosphate (MNXM9)
Not balanced or not checked.
Compounds:
- Deoxythymidine 3',5'-diphosphate (MNXM167624; sabiorkM:27361)
- H2O (WATER; mnx:WATER), H2O, charge 0, SMILES [H]O[H]
- dTMP (MNXM257; chebi:63528), C10H13N2O8P, charge -2, SMILES CC1=CN([C@H]2C[C@H](O)[C@@H](COP(=O)([O-])[O-])O2)C(=O)NC1=O
- phosphate (MNXM9; chebi:43474), HO4P, charge -2, SMILES [H]OP(=O)([O-])[O-]
EC numbers: 3.1.3.31 (Deleted entry)

The same reaction in each source database:
- SABIO-RK 12091: H2O + Deoxythymidine 3',5'-diphosphate = Phosphate + dTMP
